# receptor
Organism: Homo sapiens
Source: connectomeDB2020, functional category of intercellular communication

Members (623):
ACKR1, ACKR2, ACKR3, ACKR4, ACVR1, ACVR1B, ACVR1C, ACVR2A, ACVR2B, ACVRL1, ADAM23, ADCY1, ADCYAP1R1, ADGRE5, ADGRG1, ADGRL1, ADIPOR1, ADIPOR2, ADORA1, ADORA2B, ADRA2A, ADRA2B, ADRB2, AGTR1, AGTR2, ALK, AMHR2, APCDD1, APLNR, APLP2, APP, AR, ASGR1, ASGR2, ATP5F1B, ATP6AP2, ATRN, AVPR1A, AVPR1B, AVPR2, AXL, BAMBI, BCAM, BDKRB1, BDKRB2, BMPR1A, BMPR1B, BMPR2, BOC, BRS3
BTLA, C3AR1, C5AR1, C5AR2, CALCR, CALCRL, CCKAR, CCKBR, CCR1, CCR10, CCR2, CCR3, CCR4, CCR5, CCR6, CCR7, CCR8, CCR9, CCRL2, CD160, CD163, CD180, CD19, CD1A, CD2, CD200, CD200R1, CD200R1L, CD209, CD22, CD226, CD244, CD248, CD27, CD28, CD300LB, CD320, CD33, CD36, CD38, CD4, CD40, CD44, CD46, CD47, CD5, CD53, CD55, CD6, CD63
CD69, CD7, CD72, CD74, CD79A, CD80, CD81, CD84, CD86, CD8A, CD93, CD96, CDH7, CDON, CEACAM1, CFC1, CFC1B, CHL1, CHRM3, CHRNA7, CKAP4, CLEC14A, CLEC1B, CLEC2B, CLEC2D, CLEC4M, CMKLR1, CMKLR2, CNR1, CNTFR, CNTN1, CNTNAP1, CNTNAP2, CR1, CR2, CRHR1, CRHR2, CRIPTO, CRLF1, CRLF2, CRLF3, CSF1R, CSF2RA, CSF2RB, CSF3R, CSPG4, CTLA4, CX3CR1, CXADR, CXCR1
CXCR2, CXCR3, CXCR4, CXCR5, CXCR6, DAG1, DCBLD2, DCC, DDR1, DDR2, DIP2A, DPP4, DSC1, DSC3, DSG3, DSG4, EDA2R, EDAR, EDNRA, EDNRB, EGFR, ENO1, EPHA1, EPHA2, EPHA3, EPHA4, EPHA5, EPHA6, EPHA7, EPHA8, EPHB1, EPHB2, EPHB3, EPHB4, EPHB6, EPOR, ERBB2, ERBB3, ERBB4, F2R, F2RL1, F2RL2, F2RL3, F3, FAS, FCGR1A, FGFR1, FGFR2, FGFR3, FGFR4
FGFRL1, FLOT1, FLT1, FLT3, FLT4, FPR1, FPR2, FPR3, FSHR, FZD1, FZD10, FZD2, FZD3, FZD4, FZD5, FZD6, FZD7, FZD8, FZD9, GALR1, GALR2, GALR3, GAS1, GCGR, GFRA1, GFRA2, GFRA3, GFRA4, GFRAL, GHR, GHRHR, GHSR, GIPR, GLP1R, GLP2R, GNRHR, GP1BA, GP6, GP9, GPC1, GPC4, GPC5, GPIHBP1, GPR135, GPR151, GPR19, GPR35, GPR37, GPR37L1, GPR39
GPR75, GRIN2D, GRM1, GRM5, GRPR, GUCY2C, HAVCR1, HAVCR2, HCRTR1, HCRTR2, HHIP, HJV, HMMR, HRH4, HTR2C, ICOS, IFNAR1, IFNAR2, IFNGR1, IFNGR2, IFNLR1, IGF1R, IGF2R, IGFLR1, IL10RA, IL10RB, IL11RA, IL12RB1, IL12RB2, IL13RA1, IL13RA2, IL15RA, IL17RA, IL17RB, IL17RC, IL17RE, IL18R1, IL18RAP, IL1R1, IL1R2, IL1RAP, IL1RAPL1, IL1RL1, IL1RL2, IL20RA, IL20RB, IL21R, IL22RA1, IL22RA2, IL23R
IL27RA, IL2RA, IL2RB, IL2RG, IL31RA, IL3RA, IL4R, IL5RA, IL6R, IL6ST, IL7R, IL9R, INSR, ITGA1, ITGA10, ITGA11, ITGA2, ITGA2B, ITGA3, ITGA4, ITGA5, ITGA6, ITGA7, ITGA8, ITGA9, ITGAD, ITGAE, ITGAL, ITGAM, ITGAV, ITGAX, ITGB1, ITGB2, ITGB3, ITGB4, ITGB5, ITGB6, ITGB7, ITGB8, JAML, KCNJ10, KDR, KIR2DL1, KIR2DL3, KIR2DL4, KIR2DS4, KIR3DL1, KIR3DL2, KISS1R, KIT
KLB, KLRB1, KLRC1, KLRC2, KLRD1, KLRF1, KLRF2, KLRG1, KLRK1, KREMEN1, KREMEN2, LAG3, LAIR1, LAMP1, LAMP2, LDLR, LEPR, LGR4, LGR5, LGR6, LHCGR, LIFR, LILRA3, LILRA4, LILRB1, LILRB2, LINGO1, LMBR1L, LPAR1, LPAR2, LPAR3, LPAR4, LRFN3, LRFN5, LRP1, LRP11, LRP2, LRP4, LRP5, LRP6, LRP8, LRRC4, LRRC4C, LSR, LTBR, LTK, LY9, MARCO, MAS1, MC1R
MC2R, MC3R, MC4R, MC5R, MCAM, MCHR1, MCHR2, MERTK, MET, MLNR, MPL, MRC1, MRGPRX1, MRGPRX2, MST1R, MTNR1A, MTNR1B, MUSK, NCR1, NCR2, NCR3, NCSTN, NECTIN1, NECTIN2, NECTIN4, NEO1, NGFR, NMBR, NMUR1, NMUR2, NOTCH1, NOTCH2, NOTCH3, NOTCH4, NPBWR1, NPBWR2, NPFFR1, NPFFR2, NPR1, NPR2, NPR3, NPSR1, NPY1R, NPY2R, NPY4R, NPY5R, NRCAM, NRP1, NRP2, NRXN1
NRXN2, NRXN3, NTRK1, NTRK2, NTRK3, NTSR1, NTSR2, OGFR, OLR1, OPRD1, OPRK1, OPRL1, OPRM1, OSMR, OXTR, P2RY12, P2RY14, PDCD1, PDGFRA, PDGFRB, PECAM1, PILRA, PILRB, PITPNM3, PLA2R1, PLAUR, PLD2, PLGRKT, PLXDC2, PLXNA1, PLXNA2, PLXNA3, PLXNA4, PLXNB1, PLXNB2, PLXNB3, PLXNC1, PLXND1, PRLHR, PRLR, PROCR, PROKR1, PROKR2, PRTG, PTCH1, PTCH2, PTGDR, PTGDR2, PTH1R, PTH2R
PTK7, PTPRB, PTPRC, PTPRD, PTPRF, PTPRG, PTPRJ, PTPRK, PTPRM, PTPRS, PTPRZ1, PVR, PVRIG, QRFPR, RAMP1, RAMP2, RAMP3, RET, RGMB, RHBDL2, RNF43, ROBO1, ROBO2, ROBO3, ROBO4, ROR1, ROR2, RPSA, RTN4R, RTN4RL1, RTN4RL2, RXFP1, RXFP2, RXFP3, RXFP4, RYK, S1PR2, SCARB1, SCARF1, SCTR, SDC1, SDC2, SDC3, SELL, SELP, SIGLEC1, SIGLEC10, SIGLEC5, SIGLEC9, SIRPA
SIRPG, SLAMF1, SLAMF6, SLAMF7, SLC16A1, SLC16A7, SMO, SPN, SSTR1, SSTR2, SSTR3, SSTR4, SSTR5, STRA6, STX1A, TACR1, TACR2, TACR3, TBXA2R, TEK, TFR2, TFRC, TGFBR1, TGFBR2, TGFBR3, THBD, THY1, TIE1, TIGIT, TLR2, TLR4, TLR5, TLR6, TMEM67, TMIGD2, TNFRSF10A, TNFRSF10B, TNFRSF10C, TNFRSF10D, TNFRSF11A, TNFRSF11B, TNFRSF12A, TNFRSF13B, TNFRSF13C, TNFRSF14, TNFRSF17, TNFRSF18, TNFRSF19, TNFRSF1A, TNFRSF1B
TNFRSF21, TNFRSF25, TNFRSF4, TNFRSF6B, TNFRSF8, TNFRSF9, TREM1, TREM2, TRHR, TSHR, TSPAN1, TYRO3, UNC5A, UNC5B, UNC5C, UNC5D, UTS2R, VASN, VIPR1, VIPR2, VLDLR, VSIR, XCR1